Increase, Dopaminergic activity
Key event 746, AOP-Wiki

Level of organisation: Cellular
Cell type: dopaminergic neuron
Component: process synaptic transmission, dopaminergic (GO:0001963), action increased
Upstream events: Increase, transcription of the dopamine transporter (SLC6A3) gene; Increase, transcription of the dopamine receptor (drd) gene.
Downstream events: Decreased, Prolactin; Increased, Ataxia, paralysis, or hyperactivity

Part of:
- Increased dopaminergic activity leading to endometrial adenocarcinomas (in Wistar rat) (AOP 112, as molecular initiating event)
- Behavioral abnormalities due to increased expression of dopamine transporter and receptor-related genes (AOP 611, as key event)